MNXR117569: tRNA-dihydrouridine synthase 3

Reaction: NAD(P) + a 5,6-dihydrouracil47 in tRNA = NAD(P)H + a uracil47 in tRNA
Not balanced or not checked.
Compounds:
- NAD(P) (MNXM137; metacycM:NAD-P-OR-NOP), C21H25N7O14P2*, charge -1, SMILES [*]O[C@@H]1[C@H](O)[C@@H](COP(=O)([O-])OP(=O)([O-])OC[C@H]2O[C@@H]([N+]3=CC=CC(C(N)=O)=C3)[C@H](O)[C@@H]2O)O[C@H]1N1C=NC2=C(N)N=CN=C21
- a 5,6-dihydrouracil47 in tRNA (MNXM14941; metacycM:56-Dihydrouracil47-in-tRNAs), C9H12N2O12P2*2, charge -2, SMILES [*]OP(=O)([O-])OC[C@H]1O[C@@H](N2CCC(=O)NC2=O)[C@H](O)[C@@H]1OP(=O)([O-])O[*]
- NAD(P)H (MNXM162231; metacycM:NADH-P-OR-NOP), C21H26N7O14P2*, charge -2, SMILES [*]O[C@@H]1[C@H](O)[C@@H](COP(=O)([O-])OP(=O)([O-])OC[C@H]2O[C@@H](N3C=CCC(C(N)=O)=C3)[C@H](O)[C@@H]2O)O[C@H]1N1C=NC2=C1N=CN=C2N
- a uracil47 in tRNA (MNXM22391; metacycM:Uracil47-in-tRNAs), C9H10N2O12P2*2, charge -2, SMILES [*]OP(=O)([O-])OC[C@H]1O[C@@H](N2C=CC(=O)NC2=O)[C@H](O)[C@@H]1OP(=O)([O-])O[*]
EC numbers: 1.3.1.89 (tRNA-dihydrouridine(47) synthase [NAD(P)(+)])

The same reaction in each source database:
- MetaCyc RXN-12457: a 5,6-dihydrouracil47 in tRNA + NAD(P)+ <= a uracil47 in tRNA + NAD(P)H + H+
- ModelSEED rxn22920 (tRNA-dihydrouridine synthase 3; Dus3p; RXN-12457.c; tRNA-5,6-dihydrouracil47:NAD(P)+ oxidoreductase; tRNA-dihydrouridine47 synthase [NAD(P)+]): 56-Dihydrouracil47-in-tRNAs + NAD-P-OR-NOP = H+ + NADH-P-OR-NOP + Uracil47-in-tRNAs
